Curated chemical-gene interactions, Comparative Toxicogenomics Database
Organism: Homo sapiens

The compound results in decreased activity of protein:
- UGT1A10, UGT1A8 (PMID 33440186)

Compound: salvigenin (MeSH C014049)
